Ornithine transcarbamoylase complex, argFFI variant
Organism: Escherichia coli K-12
Complex Portal accession: CPX-5626
Assembly: Heterotrimer

Catalyzes the first reaction in the urea cycle, in which l-ornithine is carbamoylated via transfer of the carbamoyl group from carbamoyl phosphate (CP) to form citrulline. Required for arginine biosynthesis.

Properties: Trimeric structure with the active sites located at the interface between the protein monomers. The trimer appears to be the smallest structural element that is stable, has enzyme activity and can build more complex enzyme assemblies. OTCase has a compulsory ordered mechanism with CP the first substrate to bind and phosphate the last product released. Zinc is an allosteric regulator of the substrate-bound enzyme and a competitive inhibitor of the free enzyme. Zinc-induced ornithine co-operativity is potentially caused by direct competition between L-ornithine and zinc for the same site. Some Enterobacteriaceae have two structural genes (argF and argI) for ornithine carbamoyltransferase. The two gene products interact to form a family of four functional isoenzymes, respectively designated FFF (CPX-5627), FFI (CPX-5626), FII (CPX-2625), and III (CPX-5624).

Gene Ontology: ornithine carbamoyltransferase activity (GO:0004585); arginine biosynthetic process via ornithine (GO:0042450); citrulline biosynthetic process (GO:0019240)

Components:
- zinc(2+) (CHEBI:29105), 3 copies
- argI (Ornithine carbamoyltransferase subunit I, UniProt P04391), 1 copy
- argF (Ornithine carbamoyltransferase subunit F, UniProt P06960), 2 copies

EC: 2.1.3.3
Rhea reactions: RHEA:19513
Evidence: biological system reconstruction evidence based on paralogy evidence used in manual assertion (ECO:0005546)